MNXR200989: reaction in the MetaNetX namespace

Reaction: N(6),N(6)-dimethyl-L-lysyl(27)-[histone H3] + 2 2-oxoglutarate + 2 O2 = L-lysyl(27)-[histone H3] + 2 formaldehyde + 2 CO2 + 2 succinate
Not balanced or not checked.

The same reaction in each source database:
- Rhea 67800: N(6),N(6)-dimethyl-L-lysyl(27)-[histone H3] + 2 2-oxoglutarate + 2 O2 = L-lysyl(27)-[histone H3] + 2 formaldehyde + 2 succinate + 2 CO2
